Caption: A model for IAB deposition. a A schematic of IAB deposition from ovule to seed. Purple, nucellus; turquoise, female gametophyte; brown, endothelium; blue, endosperm; green, embryo. The yellow line represents the IAB deposited during ovule development, whereas the red line marks the newly deposited IAB after fertilizationb Genetic pathway regulating IAB deposition. Black and red arrows indicate functional and molecular relationships, respectively. Dashed arrows indicate unknown regulatory mechanisms.
Paper: Deposition of a cutin apoplastic barrier separating seed maternal and zygotic tissues. Olivier Coen, et al. BMC Plant Biol. 2019;19:304. PMC6617593, F11
Pathway figure: A model for IAB deposition
